iBWG_1329: Transport; Inner Membrane
Organism: Escherichia coli BW2952
3 reactions and 1 gene.

- Cyanate [periplasm] + H+ [periplasm] → Cyanate [cytosol] + H+ [cytosol]. Cyanate transport via proton symport (periplasm), no gene assigned. Rhea 29233, 29232; MetaNetX MNXR96962.
- Cytosine [periplasm] + H+ [periplasm] → Cytosine [cytosol] + H+ [cytosol]. Cytosine transport in via proton symport (periplasm), no gene assigned. Rhea 29937, 29935; MetaNetX MNXR96929.
- H+ [cytosol] + Indole [cytosol] → H+ [periplasm] + Indole [periplasm]. Indole transport via proton symport, irreversible (periplasm), encoded by BWG_RS01920. Rhea 29228, 29227; MetaNetX MNXR100835.